Regulon: Phr regulon
Species: Candidatus Methanosphaerula palustris E1-9c
Database: RegPrecise 3
Biological process: Heat shock response
Regulator family: ArsR
Regulator locus tag: Mpal_2059
Regulog: Phr - Methanomicrobiales
Regulator type: Transcription factor
Regulation mode: repressor
Size: 3 genes in 2 operons
Method: comparative genomics reconstruction; positions are relative to the first gene's start codon

Regulated operons:
- hsp20-1. Site: ACCACTTACTTTTGGTTAGTTCA at -69 (score 5.1). Genes: hsp20-1 (Mpal_0298): Small heat shock protein 20.
- phr-hsp20-2. Site: CTCCCTAACATAAAGTAAATAAT at -21 (score 5.4). Genes: phr (Mpal_2059): Heat shock response regulator Phr, ArsR family; hsp20-2 (Mpal_2058): Small heat shock protein 20.
